Haptoglobin (gene HP, UniProt P00738, HMDBP02380, locus 16q22.1); also called Haptoglobin alpha chain, Haptoglobin beta chain

Organism: Homo sapiens
Location: Secreted
General function: Involved in hemoglobin binding
Specific function: Haptoglobin combines with free plasma hemoglobin, preventing loss of iron through the kidneys and protecting the kidneys from damage by hemoglobin, while making the hemoglobin accessible to degradative enzymes
Domains: Trypsin (PF00089)

Associated metabolites:
Fe2+

Gene Ontology:
Component: extracellular region
Function: peptidase activity; catalytic activity; peptidase activity, acting on l-amino acid peptides; endopeptidase activity; serine-type endopeptidase activity; hemoglobin binding; binding; hydrolase activity; protein binding
Process: macromolecule metabolic process; proteolysis; metabolic process; protein metabolic process

References:
PMID 19159218, PMID 14702039, PMID 15489334, PMID 16335952, PMID 14760718, PMID 10493829, PMID 16740002, PMID 19838169, PMID 7637327, PMID 12754519, PMID 6688992, PMID 6310599, PMID 6546723, PMID 6330675, PMID 4018023, PMID 2987228, PMID 1478675, PMID 3519135, PMID 6310515, PMID 6325933, PMID 6997877, PMID 4573324